PCDH7: pathway-derived functional interactions
Reactome functional interaction network. Organism: Homo sapiens.

PCDH7 is acted on by [catalysis, same complex, shared input] CTNNB1.
PCDH7 is functionally linked, without direction, to [same complex, shared input] ACTA1, ACTA2, ACTB, ACTBL2, ACTC1, ACTG1, ACTG2, CTNNA2.
PCDH7 is functionally linked, without direction, to [same complex] CTNNA1, CTNNA3, CTNNAL1.
PCDH7 is functionally linked, without direction, to [shared input] CDH1, CDH10, CDH11, CDH12, CDH13, CDH15, CDH16, CDH17, CDH18, CDH19, CDH20, CDH22, CDH23, CDH24, CDH3, CDH4, CDH5, CDH6, CDH7, CDH8, CDH9, CDHR1, CDHR2, CELSR1, CELSR2, CELSR3, DCHS1, FAT1, FAT2, PCDH1, PCDH10, PCDH11X, PCDH11Y, PCDH12, PCDH15, PCDH20, PCDH8, PCDH9, PCDHA1, PCDHA10, PCDHA11, PCDHA12, PCDHA13, PCDHA2, PCDHA3, PCDHA4, PCDHA5, PCDHA6, PCDHA7, PCDHA8, PCDHA9, PCDHAC1, PCDHAC2, PCDHB1, PCDHB10, PCDHB11, PCDHB12, PCDHB13, PCDHB14, PCDHB15, PCDHB16, PCDHB2, PCDHB3, PCDHB4, PCDHB5, PCDHB6, PCDHB7, PCDHB8, PCDHGA1, PCDHGA10, PCDHGA11, PCDHGA12, PCDHGA2, PCDHGA3, PCDHGA5, PCDHGA6, PCDHGA7, PCDHGA8, PCDHGB1, PCDHGB2, PCDHGB4, PCDHGB6, PCDHGB7, PCDHGC3, PCDHGC4, PCDHGC5.